Glycine Reductase, Sarcosine Reductase, and Betaine Reductase in Methanococcus maripaludis
Subsystem of Richards2016 - Genome-scale metabolic reconstruction of Methanococcus maripaludis (iMR539) (BioModels BIOMD0000001099), a genome-scale metabolic model of Methanococcus maripaludis. It holds 1 reaction and 2 genes.

1. hydrogen peroxide reductase (thioredoxin), EC 1.11.1.-
   trdrd + H2O2 → trdox + 2 H2O  (cytosol)
   Genes: MMP1635 or MMP0958